microRNA 29
KEGG ortholog K16995
Symbol: MIR29

Pathways
  MicroRNAs in cancer (map05206)
  Chemical carcinogenesis - receptor activation (map05207)

Functional classification
  KEGG Orthology (KO) > Brite Hierarchies > Protein families: signaling and cellular processes > Exosome
  KEGG Orthology (KO) > Brite Hierarchies > RNA family > Non-coding RNAs
  Exosome > Exosomal RNA > Exosomal RNA of breast milk
  Exosome > Exosomal RNA > Exosomal RNA of saliva
  Exosome > Exosomal RNA > Exosomal RNA of hepatic cancer cells
  Exosome > Exosomal RNA > Exosomal RNA of renal carcinoma cells
  Exosome > Exosomal RNA > Exosomal RNA of lung cancer cells
  Non-coding RNAs > Other eukaryotic RNA > Micro RNA

Genes in model organisms
  Homo sapiens (human): MIR29A, MIR29B1, MIR29B2, MIR29C
  Mus musculus (house mouse): Mir29a, Mir29b-1, Mir29c, Mir29b-2
  Rattus norvegicus (rat): Mir29b2, Mir29b1, Mir29c, Mir29a, Mir3556b, Mir3587
  Danio rerio (zebrafish): dre-mir-29b-1, dre-mir-29b3, mir29a-1, mir29b3

References
  Kriegel AJ et al. The miR-29 family: genomics, cell biology, and relevance to renal and cardiovascular injury. Physiol Genomics 44:237-44 (2012) doi:10.1152/physiolgenomics.00141.2011
